MNXR171272: (1H-indol-3-yl)acetate carboxy-lyase (skatole-forming)

Reaction: CO2 + skatole = H(+) + (indol-3-yl)acetate
Mass and charge balanced.
EC numbers: 4.1.1.115 (indoleacetate decarboxylase)

The same reaction in each source database:
- KEGG R12303 ((1H-indol-3-yl)acetate carboxy-lyase (skatole-forming)): Indole-3-acetate <=> Skatole + CO2
- MetaCyc RXN-20090: (indol-3-yl)acetate + H+ => skatole + CO2
- Rhea 59216: (indol-3-yl)acetate + H(+) = skatole + CO2
